MNXR160564: reaction in the MetaNetX namespace

Reaction: Phosphatidylglycerophosphate dioctadecanoyl (MNXM1093959) + H2O (WATER) = Phosphatidylglycerol dioctadecanoyl (MNXM1093979) + phosphate (MNXM9)
Not balanced or not checked.
Compounds:
- Phosphatidylglycerophosphate dioctadecanoyl (MNXM1093959; biggM:pgpdioctdec)
- H2O (WATER; mnx:WATER), H2O, charge 0, SMILES [H]O[H]
- Phosphatidylglycerol dioctadecanoyl (MNXM1093979; biggM:phosglcdioctdec)
- phosphate (MNXM9; chebi:43474), HO4P, charge -2, SMILES [H]OP(=O)([O-])[O-]

The same reaction in each source database:
- BiGG PGOGO: H+ + Phosphate + Phosphatidylglycerol dioctadecanoyl = H2O H2O + Phosphatidylglycerophosphate dioctadecanoyl
